ERN2 (endoplasmic reticulum to nucleus signaling 2)
Signalling relations curated in SPIKE. Organism: Homo sapiens.

Upstream: HSPA5 inhibits (-) ERN2 by physical interaction [Gorman 2008, PMID 18624755]